elo-6 (Long chain fatty acid elongase 6, Q20303), Caenorhabditis elegans
============================================================

Lipid metabolism enzyme curated in SwissLipids (SLP:000000029). Curated reactions: 1.

- isopentadecanoyl-CoA + malonyl-CoA + H+ => CO2 + 3-oxoisoheptadecanoyl-CoA + CoA [RHEA:35336]